Text mining of the figure suggests these Homo sapiens genes: TGFB1, TGFB2, TGFB3, TGFBR1, SMAD2, SMAD3, SMAD1, SMAD4, SMAD5, SMAD6, SMAD7, SMAD9, EP300, COL6A1, COL6A2, COL6A3, COL6A5, COL6A6, COL7A1, COL8A1, COL8A2, COL9A1, COL9A2, COL9A3, COL10A1, COL11A1, COL11A2, COL12A1, COL13A1, COL14A1, COL15A1, COL16A1, COL17A1, COL18A1, COL19A1, COL20A1, COL21A1, COL22A1, COL23A1, COL24A1, COL25A1, COL26A1, COL27A1, COL28A1, COL1A1, COL1A2, COL4A1, COL4A2, COL4A3, COL4A4, COL4A5, COL4A6, COL5A1, COL5A2, COL5A3, ITK, SLC22A3

Caption: Neutralizing antibodies to αvß6 integrin block its catalytic activity, and inhibit latent TGF-ß activation only at sites where αvß6 integrin is expressed. Neutralizing antibodies to TGF-ß sequester the active ligand, and soluble TßRs prevent its binding to cell surface receptors.
Paper: ANTI-TGF-ß THERAPY IN FIBROSIS: RECENT PROGRESS AND IMPLICATIONS FOR SYSTEMIC SCLEROSIS. John Varga, et al. Curr Opin Rheumatol. ;20(6):720-728. PMC4541793, F2
Pathway figure: ANTI-TGF-ß THERAPY IN FIBROSIS: RECENT PROGRESS AND IMPLICATIONS FOR SYSTEMIC SCLEROSIS
